Pathway figure: The Hedgehog Pathway in Cholangiocarcinoma
Paper: The Role of the Hedgehog Pathway in Cholangiocarcinoma. Giulia Anichini, et al. Cancers (Basel). 2021 Oct;13(19):4774. PMC8507550, F1
Text mining of the figure suggests these Homo sapiens genes: SMO, GLI3, GLI2, SUFU
Text mining of the figure suggests these Mus musculus genes: Smo, Gli3, Gli2, Sufu

Caption: The canonical Hedgehog-GLI signaling. In the absence of any Hedgehog ligand stimulation (a), the transmembrane receptor PTCH1 inhibits the G-coupled protein Smoothened (SMO). GLI transcription factors are phosphorylated by PKA, CK1, and GSK3β and are thus recognized by SuFu, which sequesters them outside the nucleus. Herein, GLI2 and GLI3 are processed into the repressive forms, which hinder the transcription of Hedgehog target genes. GLI1 is degraded through the ubiquitin-proteasome system (UPS). The presence of a Hedgehog ligand that specifically binds PTCH1 (b) releases the inhibitory regulation of SMO. Accordingly, SMO initiates an intracellular cascade, which terminates with the translocation of the GLI as active forms into the nucleus, promoting the transcription of Hedgehog target genes.
